Caption: Scheme of C. glutamicum metabolism with CRISPRi target genes that significantly improved (red arrows) or reduced (black arrows) decaprenoxanthin biosynthesis in C. glutamicum when repressed. Grey is used to depict all other reactions in glycolysis (orange shading), the pentose phosphate pathway (blue shading), the TCA cycle (green shading), as well as the MEP pathway and the carotenogenesis (yellow shading). Abbreviations are explained in .
Paper: CRISPRi-Library-Guided Target Identification for Engineering Carotenoid Production by Corynebacterium glutamicum. Vanessa L. Göttl, et al. Microorganisms. 2021 Apr;9(4):670. PMC8064071, Figure 10
Pathway figure: Scheme of C
